FCHO1: innate immunity interactions
Curated in InnateDB. Organism: Homo sapiens.

APP interacts with FCHO1 (physical association). protein array, PMID 21832049